Pathway figure: Biosynthetic pathway of the major polyamines
Paper: Polyamine Induction of Secondary Metabolite Biosynthetic Genes in Fungi Is Mediated by Global Regulator LaeA and α-NAC Transcriptional Coactivator: Connection to Epigenetic Modification of Histones. Juan F. Martín, et al. Molecules. 2025 Oct;30(19). PMC12526404, F1

Caption: Biosynthetic pathway of the major polyamines. Note that spermidine and spermine break down, producing 1,3-diaminopropane. The five-carbon amino acid ornithine is synthesized as an intermediate of the arginine pathway and may also be formed by catabolism of arginine via agmatine
